An enzyme

Name of this enzyme: Deleted entry
EC 3.4.21.17
Class: Hydrolases > Acting on peptide bonds (peptidases) > Serine endopeptidases

## Comment
* Deleted entry: Arthrobacter serine proteinase

## History
* EC 3.4.21.17 created 1972, deleted 1978 [transferred to EC 3.4.21.14, deleted 1992]
